Regulog: Trp_leader - Rhizobiales
Species: Rhizobiales
Database: RegPrecise 3
Biological process: Tryptophan biosynthesis
Regulator family: RF00513
Regulator type: RNA regulatory element
Genomes: Mesorhizobium loti MAFF303099 (1 genes); Brucella melitensis 16M (1 genes); Agrobacterium tumefaciens str. C58 (Cereon) (1 genes); Rhodopseudomonas palustris CGA009 (1 genes); Mesorhizobium sp. BNC1 (1 genes)

Regulated gene orthologs, most conserved first:
- trpEG (Anthranilate synthase, aminase component (EC 4.1.3.27) / Anthranilate synthase, amidotransferase component (EC 4.1.3.27) @ Para-aminobenzoate synthase, amidotransferase component (EC 2.6.1.85) # TrpAa/TrpAb@PabAb): 5 of 5 genomes (mlr2774, BMEI0449, Atu2289, RPA4498, Meso_2199)
